Kinetic measurements of one enzymatic reaction
Pseudomonas putida: benzoylformate decarboxylase (EC 4.1.1.7), mdlC (P20906). Source: Exchanging the substrate specificities of pyruvate decarboxylase from Zymomonas mobilis and benzoylformate decarboxylase from Pseudomonas putida (PMID 15930043).
  - forward direction
  - forward direction; rate law Michaelis-Menten; recombinant; pH 6, 30 °C; kcat 17.3 s^-1, concentration(2-Oxobutyrate) 0.1 M
Zymomonas mobilis: pyruvate decarboxylase (EC 4.1.1.1), pdc (P06672). Source: Exchanging the substrate specificities of pyruvate decarboxylase from Zymomonas mobilis and benzoylformate decarboxylase from Pseudomonas putida (PMID 15930043).
  - forward direction
  - forward direction; rate law Michaelis-Menten; recombinant; pH 6.5, 30 °C; concentration(2-Oxobutyrate) 3e-05 to 0.03 M, kcat/Km(2-Oxobutyrate) 6.8e+04 M^-1 s^-1, kcat 320 s^-1, Km(2-Oxobutyrate) 0.0047 M

Reaction: 2-Oxobutyrate <-> CO2 + Propanal (SABIO-RK)
MetaNetX Reaction: MNXR130160
Rhea Reaction: 55074